Transcription factor: VEZF1 (vascular endothelial zinc finger 1)
Species: Homo sapiens
Database: CollecTRI
Content: signed transcription factor to target gene interactions collected from curated and text-mined resources

Activated targets (1):
- EDN1 (endothelin 1): ExTRI, GOA, NTNU curated, SIGNOR; PMID 11504723, 14966113, 18201727

Repressed targets (1):
- CITED2 (Cbp/p300 interacting transactivator with ED-rich tail 2): SIGNOR; PMID 29794136

Targets with no sign in the literature, counted as activated by default (7):
- GSK3B (glycogen synthase kinase 3 beta): ExTRI; PMID 18201727
- HOXA9 (homeobox A9): ExTRI; PMID 23921720
- IL3 (interleukin 3): CytReg, ExTRI, TRRUST; PMID 8035792, 9865462
- INS (insulin): ExTRI; PMID 18201727
- PFKFB3 (6-phosphofructo-2-kinase/fructose-2,6-biphosphatase 3): ExTRI; PMID 16311927
- SPMAP2 (sperm microtubule associated protein 2): ExTRI; PMID 20062523
- VEZF1 (vascular endothelial zinc finger 1): ExTRI; PMID 23921720
